MNXR114536: reaction in the MetaNetX namespace

Reaction: validamine 7-phosphate = validone 7-phosphate
Not balanced or not checked.
Compounds:
- validamine 7-phosphate (MNXM162593; chebi:111503), C7H15NO7P, charge -1, SMILES [NH3+][C@H]1C[C@H](COP(=O)([O-])[O-])[C@@H](O)[C@H](O)[C@H]1O
- validone 7-phosphate (MNXM9223; chebi:111523), C7H11O8P, charge -2, SMILES O=C1C[C@H](COP(=O)([O-])[O-])[C@@H](O)[C@H](O)[C@H]1O

The same reaction in each source database:
- KEGG R11238: Validone 7-phosphate <=> Validamine 7-phosphate
